SynGO synapse annotation of Grin2b
Organism: Rattus norvegicus
Type: Gene Ontology causal activity model
Rationale: localisation of NR2B in presynapse using immuno EM. 22/11/2017 Pim - Based on the known transmembrane topology of the protein, the "integral component of ... membrane" term was chosen.. Experimental description: For preembedding immuno electron microscopy, a 24-day-old Wistar rat was anesthetized with pentobarbital (60 mg/kg) and intracardially perfused with 4% PFA and 0.1% glutaraldehyde in PBS. After dissection, the cerebellum was kept overnight at 4 °C in 4% PFA. Vibratome saggital sections (100
Gene products: Grin2b

Annotated activities:
1. activity of Grin2b [PMID 19666514]
   occurs in: presynaptic membrane (part of parallel fiber to Purkinje cell synapse) [PMID 19666514]